XAV939 stabilizes AXIN

Organism: Homo sapiens
Source: Reactome R-HSA-5545619

Part of: Signaling by WNT in cancer

XAV939 binds to the catalytic sites of tankyrase 1 and 2 and inhibits the ADP-ribosylation of AXIN1 and 2. Treatment of cells with XAV939 significantly increases the protein, but not the mRNA levels of AXIN1 and 2 and supports a strong increase in the level of GSK3beta-AXIN complexes. These cells also show increased phosphorylation of beta-catenin, decreased beta-catenin protein levels and a corresponding decrease in beta-catenin dependent transcription. Treatment of DLD-1 cells with XAV939 has also been shown to inhibit proliferation (Huang et al, 2009). XAV939 has not been tested in a clinical setting.
Evidence (PubMed): 19759537

Steps:

Step 1: XAV939 binds tankyrase to stabilize axin and inhibit WNT signaling
XAV939 binds to the catalytic sites of tankyrase 1 and 2 and inhibits the ADP-ribosylation of AXIN1 and 2. Treatment of cells with XAV939 significantly increases the protein, but not the mRNA levels of AXIN1 and 2 and supports a strong increase in the level of GSK3beta-AXIN complexes. These cells also show increased phosphorylation of beta-catenin, decreased beta-catenin protein levels and a corresponding decrease in beta-catenin dependent transcription. Treatment of DLD-1 cells with XAV939 has also been shown to inhibit proliferation (Huang et al, 2009). XAV939 has not been tested in a clinical setting.
Reaction: TNKS1/2 + XAV939 => TNKS1/2:XAV939
Takes place in: cytosol
Where:
  TNKS1/2 = any of TNKS2, TNKS
  XAV939 = XAV939 [PubChem Compound:2726824]
  TNKS1/2:XAV939 = complex of TNKS1/2, XAV939
Evidence (PubMed): 19759537

Genes (2): TNKS, TNKS2